Reaction: N(6)-acetyl-L-lysyl-[protein] + CoA = L-lysyl-[protein] + acetyl-CoA
Not balanced or not checked.
Compounds:
- N(6)-acetyl-L-lysyl-[protein] (MNXM1090220; rheaG:10731)
- CoA (MNXM727276; chebi:57287), C21H32N7O16P3S, charge -4, SMILES CC(C)(COP(=O)([O-])OP(=O)([O-])OC[C@H]1O[C@@H](N2C=NC3=C2N=CN=C3N)[C@H](O)[C@@H]1OP(=O)([O-])[O-])[C@@H](O)C(=O)NCCC(=O)NCCS
- L-lysyl-[protein] (MNXM1091310; rheaG:9752)
- acetyl-CoA (MNXM1104266; chebi:57288), C23H34N7O17P3S, charge -4, SMILES CC(=O)SCCNC(=O)CCNC(=O)[C@H](O)C(C)(C)COP(=O)([O-])OP(=O)([O-])OC[C@H]1O[C@@H](N2C=NC3=C2N=CN=C3N)[C@H](O)[C@@H]1OP(=O)([O-])[O-]

The same reaction in each source database:
- Rhea: L-lysyl-[protein] + acetyl-CoA = N(6)-acetyl-L-lysyl-[protein] + CoA + H(+)

Names: histone acetyltransferase
EC numbers: 2.3.1.48 (histone acetyltransferase)
Source identifiers: Rhea 45948
MetaNetX MNXR168774
